Relations of Homo sapiens ADCY4 in Recon X, through Pathway Commons
The pairs below are inferred automatically from reactions and complexes. Any citations are for those, not for the pair itself.

ADCY4 catalyses a step that follows the step catalysed by NME1 [PMID 1427768, 7860067, 7959689, 8076676, 10481931, 11299302 and 7 more]; NME1-NME2 [PMID 1427768, 7860067, 7959689, 8076676, 10481931, 11299302 and 7 more]; NME2 [PMID 1427768, 7860067, 7959689, 8076676, 10481931, 11299302 and 7 more]; NME3 [PMID 1427768, 7860067, 7959689, 8076676, 10481931, 11299302 and 7 more]; NME4 [PMID 1427768, 7860067, 7959689, 8076676, 10481931, 11299302 and 7 more]; NME5 [PMID 1427768, 7860067, 7959689, 8076676, 10481931, 11299302 and 7 more]; NME6 [PMID 1427768, 7860067, 7959689, 8076676, 10481931, 11299302 and 7 more]; NME7 [PMID 1427768, 7860067, 7959689, 8076676, 10481931, 11299302 and 7 more]; NUDT2 [PMID 1427768, 7767787, 7860067, 7959689, 8076676, 9479504 and 9 more]; PKLR [PMID 1427768, 1677768, 1896471, 2001286, 2040271, 2114169 and 40 more]; PKM [PMID 1427768, 1677768, 1854723, 1896471, 2001286, 2040271 and 41 more]; SGPL1 [PMID 1459, 1427768, 7860067, 7959689, 8076676, 8132483 and 11 more]; SLC25A19 [PMID 1427768, 7860067, 7959689, 8076676, 10481931, 11226231 and 8 more]; SLC25A4 [PMID 1427768, 1677768, 2001286, 2114169, 2648994, 3104109 and 39 more]; TMEM54 [PMID 1427768, 7860067, 7959689, 8076676, 10481931, 11299302 and 7 more].
ADCY4 catalyses a step that precedes the step catalysed by ABCC4 [PMID 1427768, 7860067, 7959689, 8076676, 10481931, 11299302 and 12 more]; PDE10A [PMID 1427768, 1677768, 2001286, 2114169, 3104109, 6328915 and 60 more]; PDE11A [PMID 1427768, 1677768, 2001286, 2114169, 3104109, 6328915 and 60 more]; PDE1B [PMID 1427768, 1677768, 2001286, 2114169, 3104109, 6328915 and 60 more]; PDE1C [PMID 1427768, 1677768, 2001286, 2114169, 3104109, 6328915 and 60 more]; PDE3A [PMID 1427768, 1677768, 2001286, 2114169, 3104109, 6328915 and 60 more]; PDE4A [PMID 1427768, 1677768, 2001286, 2114169, 3104109, 6328915 and 60 more]; PDE4B [PMID 1427768, 1677768, 2001286, 2114169, 3104109, 6328915 and 60 more]; PDE4D [PMID 1427768, 1677768, 2001286, 2114169, 3104109, 6328915 and 60 more]; PDE7B [PMID 1427768, 1677768, 2001286, 2114169, 3104109, 6328915 and 60 more]; PDE8B [PMID 1427768, 1677768, 2001286, 2114169, 3104109, 6328915 and 60 more].
ADCY4 controls consumption of ATP(4-) [PMID 1427768, 1677768, 2001286, 2114169, 3104109, 6328915 and 32 more].
ADCY4 controls production of 3',5'-cyclic AMP(1-) [PMID 1427768, 1677768, 2001286, 2114169, 3104109, 6328915 and 32 more].